Reaction: Phosphatidylethanolamine (18:0/18:4(5Z,9Z,12Z,15Z)) (MNXM146214) [side 1] + H(+) (MNXM1) [side 2] + ADP (MNXM40333) [side 2] + phosphate (MNXM9) [side 2] = Phosphatidylethanolamine (18:0/18:4(5Z,9Z,12Z,15Z)) (MNXM146214) [side 2] + ATP (MNXM3) [side 2] + H2O (WATER) [side 2]
Mass and charge balanced. Transport between compartments.

The same reaction in each source database:
- BiGG: ADP C10H12N5O10P2 [cytosol] + H+ [cytosol] + Phosphate [cytosol] + Phosphatidylethanolamine (18:0/18:4(5Z,9Z,12Z,15Z)) [extracellular] = ATP C10H12N5O13P3 [cytosol] + H2O H2O [cytosol] + Phosphatidylethanolamine (18:0/18:4(5Z,9Z,12Z,15Z)) [cytosol]
- ModelSEED: H2O [inside] + ATP [inside] + phosphatidylethanolamine (18:0/18:4(5Z,9Z,12Z,15Z)) [inside] = ADP [inside] + Phosphate [inside] + H+ [inside] + phosphatidylethanolamine (18:0/18:4(5Z,9Z,12Z,15Z)) [outside]

Names: Aminophospholipid translocase (pe1801845Z9Z12Z15Z), extracellular; Aminophospholipid translocase (pe1801845Z9Z12Z15Z); R_PE1801845Z9Z12Z15Zt

Source identifiers: BiGG PE1801845Z9Z12Z15Zt, ModelSEED rxn34432
MetaNetX MNXR102449
